Apbb2 (amyloid beta precursor protein binding family B member 2)
Mus musculus, PhosphoSitePlus regulatory sites

UniProt: Q6DQH2

Modified sites with a known effect (1):
- S8 phosphorylation: MSSRRSSsCKYCEQD | domain PyrI_C | function: molecular association, regulation; intracellular localization | process: carcinogenesis, inhibited; apoptosis, induced | protein binding: ZFRA (induced) | note: self-polymerization of wt Zfra blocks cancer growth in vivo; translocation of Zfra, WWOX, and p53 to mitochondria | PMID 17567906; 18403180; 25686832
